Automatic matches of the figure's words to Homo sapiens gene names (unchecked): GGPS1, GPS1

Caption: Carotenoid and terpenoid backbone biosynthesis pathways and expression profiles of related differentially expressed unigenes in Liriodendron petals. Heatmap shows relative expression profiles (blue-white-orange) of carotenoid biosynthesis-related unigenes in Liriodendron petals. DXS, 1-deoxy-D-xylulose-5-phosphate synthase; DXR, 1-deoxy-D-xylulose-5-phosphate reductor isomerase; ISPD, 2-C-methyl-D-erythritol 4-phosphate cytidylyltransferase; ISPE, 4-(cytidine 5′-diphospho)-2-C-methyl-D-erythritol kinase; ISPF, 2-C-methyl-D -erythritol 2,4-cyclodiphosphate synthase; GCPE, (E)-4-hydroxy-3-methylbut-2-enyl diphosphate synthase; ISPH, (E)-4-hydroxy-3-methylbut-2-enyl diphosphate reductase; IDI, isopentenyl diphosphate; GGPS, geranylgeranyl diphosphate synthase; GPS, geranyl diphosphate synthase; PSY, phytoene synthase; PDS, phytoene desaturase; ZDS, ζ-carotene desaturase; CRTISO, carotenoid isomerase; LCYE, lycopene ε-cyclase; LCYB, lycopene β-cyclase; CRTZ, β-carotene hydroxylase; CYP97C1, carotene ε-monooxygenase; CYP97A3, β-ring hydroxylase; ZEP, zeaxanthin epoxidase; VDE, violaxanthin de-epoxidase; NCED, 9-cis-epoxycarotenoid dioxygenase. ABA2, xanthoxin dehydrogenase; AAO3, abscisic-aldehyde oxidase; CYP707A, (+)-abscisic acid 8'-hydroxylase; CCS1, capsanthin synthase. S1, S2, T, and C represent JZ1, JZ2, Lt, and Lc, respectively. The pathway diagram was adapted from KEGG (www.kegg.jp)
Paper: PORA1/2-dependent chlorophyll biosynthesis coordinates with carotenoid accumulation to drive petal color patterning in Liriodendron. Lingfeng Hu, et al. For Res (Fayettev). 2025;5(NA). PMC12441795, F4
Pathway figure: Carotenoid and terpenoid backbone biosynthesis pathways and expression profiles of related differentially expressed unigenes in Liriodendron petals
